# NLRP12
Organism: Homo sapiens
Identifier: P59046
Protein name: NACHT, LRR and PYD domains-containing protein 12

Regulation collected from pathway and interaction resources:
1. IRAK1 (Interleukin-1 receptor-associated kinase 1) acts on NLRP12 [HPRD, InnateDB, PhosphoPoint; PMID 16203735]
2. PRDM1 (PR domain zinc finger protein 1) represses transcription of NLRP12 [ExTRI, NTNU.Curated; PMID 19234190]
3. Binding partners, no direction known: MAP3K14 [HINT, InnateDB; PMID 17237370, 17947705]; PYCARD [DeathDomain, HPRD, KEGG; PMID 12019269]

Intercellular roles and location: intracellular, receptor